Therapeutic strategies utilizing EVs in melanoma
Novel insights into extracellular vesicles: An update on biomolecules, immunomodulation and clinical strategies in skin melanoma. Junshu Li, et al. Clin Transl Med. 2026 Apr;16(4). PMC13087540, F5

Therapeutic strategies utilizing EVs in melanoma. The melanoma treatment platform based on engineered EVs mainly includes four strategies. In immunotherapy, MnExo@cGAMP activate the cGAS‐STING pathway to enhance CD8+ T cell responses. M1 macrophage‐derived EVs deliver miR‐29a‐3p to inhibit melanoma progression. DCs‐derived EVs engineered with IL‐2, combined with macbecin II, improve antigen presentation. In photodynamic therapy, tumour‐derived EVs loaded with CpG oligodeoxynucleotides and ICG enhance photodynamic therapy efficacy. And photosensitive γδ‐T cell‐derived exosomes fused with Ce6 liposomes induce immunogenic cell death. In the field of targeted drug delivery, Fc domain‐modified EVs loaded with doxorubicin (DOX) target tumour cells and prolong survival. In addition, some natural vesicles can also regulate the progression of melanoma. These platforms demonstrate the multi‐functional application prospects of EVs in the treatment of melanoma

Automatic matches of the figure's words to Homo sapiens gene names (unchecked): MMP2, CDH2, MICE, CD4, AD5, TLR9
